D-stereospecific aminopeptidase
EC 3.4.11.19
Class: Hydrolases > Acting on peptide bonds (peptidases) > Aminopeptidases
Also called: D-aminopeptidase

Reaction:
* Release of an N-terminal D-amino acid from a peptide, Xaa!Yaa-, in which Xaa is preferably D-Ala, D-Ser or D-Thr. D-Amino acid amides and methyl esters also are hydrolysed, as is glycine amide

Comment:
* Known from the bacterium Ochrobactrum anthropi. In peptidase family S12 (D-Ala-D-Ala carboxypeptidase family) [2]

Orthologs:
* D-aminopeptidase (dmpA, dap, K01266)

History:
* EC 3.4.11.19 created 1993

References:
* Asano Y et al. Properties of a novel D-stereospecific aminopeptidase from Ochrobactrum anthropi. J Biol Chem 264:14233-9 (1989) PMID:2760064
* Asano Y et al. Structural similarity of D-aminopeptidase to carboxypeptidase DD and beta-lactamases. Biochemistry 31:2316-28 (1992) PMID:1540587
